SLC67A1 (solute carrier family 22, member 18)
Signalling relations curated in SPIKE. Organism: Homo sapiens.

Upstream: SP1 activates (+) SLC67A1 by transcription regulation [Ali 2009, PMID 18996451]